Organism: Homo sapiens

Steps in order:

Step 1: Phosphorylation reaction
MEK1/2(MKK1/2) → MEK1/2(MKK1/2)_p {phosphorylated}
Location: cytosol
Catalysed by: RAF1_act
Where:
  MEK1/2(MKK1/2): family of Homo sapiens MAP2K2, MAP2K1; Caenorhabditis elegans mek-2; Drosophila melanogaster Dsor1
  MEK1/2(MKK1/2)_p: family of Homo sapiens MAP2K2, MAP2K1; Caenorhabditis elegans mek-2; Drosophila melanogaster Dsor1
  RAF1_act: any of RAF1
Leads to: step 2

Step 2: Phosphorylation reaction
ERK1/2 → ERK1/2_p {phosphorylated}
Location: cytosol
Catalysed by: MEK1/2(MKK1/2)_p {phosphorylated}
Where:
  ERK1/2: family of Homo sapiens MAPK3, MAPK1; Caenorhabditis elegans mpk-1; Drosophila melanogaster rl
  ERK1/2_p: family of Homo sapiens MAPK3, MAPK1; Caenorhabditis elegans mpk-1; Drosophila melanogaster rl
Leads to: step 3

Step 3: Translocation
ERK1/2_p {phosphorylated} [cytosol] → ERK1/2_p {phosphorylated} [nucleus]
Leads to: step 4

Step 4: Phosphorylation reaction
ELK-1 → ELK-1_p {phosphorylated}
Location: nucleus
Catalysed by: ERK1/2_p {phosphorylated}
Where:
  ELK-1: any of ELK1
  ELK-1_p: any of ELK1

Genes (6): ELK1, MAP2K1, MAP2K2, MAPK1, MAPK3, RAF1
Caenorhabditis elegans genes: mek-2, mpk-1
Drosophila melanogaster genes: Dsor1, rl

Name of the pathway: ERK cascade ( PDGF signaling pathway )
INOH (Pathway Commons 12) MI0018208